MNXR114876: isobutyryl-CoA:malonyl-CoA acyltransferase

Reaction: 2-methylpropanoyl-CoA + 3 malonyl-CoA + 3 H(+) = phlorisobutanophenone + 3 CO2 + 4 CoA
Mass and charge balanced.
Compounds:
- 2-methylpropanoyl-CoA (MNXM1104531; chebi:57338), C25H38N7O17P3S, charge -4, SMILES CC(C)C(=O)SCCNC(=O)CCNC(=O)[C@H](O)C(C)(C)COP(=O)([O-])OP(=O)([O-])OC[C@H]1O[C@@H](N2C=NC3=C2N=CN=C3N)[C@H](O)[C@@H]1OP(=O)([O-])[O-]
- malonyl-CoA (MNXM1106093; chebi:57384), C24H33N7O19P3S, charge -5, SMILES CC(C)(COP(=O)([O-])OP(=O)([O-])OC[C@H]1O[C@@H](N2C=NC3=C2N=CN=C3N)[C@H](O)[C@@H]1OP(=O)([O-])[O-])[C@@H](O)C(=O)NCCC(=O)NCCSC(=O)CC(=O)[O-]
- H(+) (MNXM1; mnx:PROTON), H, charge 1, SMILES [H+]
- phlorisobutanophenone (MNXM12640; chebi:133419), C10H12O4, charge 0, SMILES CC(C)C(=O)C1=C(O)C=C(O)C=C1O
- CO2 (MNXM13; chebi:16526), CO2, charge 0, SMILES O=C=O
- CoA (MNXM727276; chebi:57287), C21H32N7O16P3S, charge -4, SMILES CC(C)(COP(=O)([O-])OP(=O)([O-])OC[C@H]1O[C@@H](N2C=NC3=C2N=CN=C3N)[C@H](O)[C@@H]1OP(=O)([O-])[O-])[C@@H](O)C(=O)NCCC(=O)NCCS
EC numbers: 2.3.1.156 (phloroisovalerophenone synthase)

The same reaction in each source database:
- KEGG R11584 (isobutyryl-CoA:malonyl-CoA acyltransferase): 2-Methylpropanoyl-CoA + 3 Malonyl-CoA <=> 4 CoA + 3 CO2 + Phlorisobutyrophenone
- MetaCyc RXN-7805: isobutanoyl-CoA + 3 malonyl-CoA + 3 H+ => phlorisobutanophenone + 3 CO2 + 4 coenzyme A
- Rhea 67000: 2-methylpropanoyl-CoA + 3 malonyl-CoA + 3 H(+) = phlorisobutanophenone + 3 CO2 + 4 CoA
- ModelSEED rxn24454 (RXN-7805.c): 3 H+ + 3 Malonyl-CoA + Isobutyryl-CoA = 4 CoA + 3 CO2 + Phlorisobutyrophenone
